# CASP8-FADD-RIPK1-RIPK3 complex

Organism: Homo sapiens
Source: CORUM
Cell line: HT-29 cells, TNF-alpha, Smac mimetic and z-VAD treated
Purification: anti tag coimmunoprecipitation
Reference: PMID 19524512

When caspase-8 is inhibited after death receptor activation, RIPK3 forms a stable complex with RIPK1, FADD, CASP8 and converts it into a pro-necrosis complex (PMID:19524512).

Subunits (4):
- CASP8 (caspase 8): Caspase-8
- FADD (Fas associated via death domain): FAS-associated death domain protein
- RIPK1 (receptor interacting serine/threonine kinase 1): Receptor-interacting serine/threonine-protein kinase 1
- RIPK3 (receptor interacting serine/threonine kinase 3): Receptor-interacting serine/threonine-protein kinase 3

Synonyms: CASP8-FADD-RIP1-RIP3 complex
Functions: response to tumor necrosis factor; programmed necrotic cell death
